Possible Homo sapiens genes, matched automatically to the figure's text: TRIM25, TRAF2, RIPK1, FADD, TRAF6, TRAF3

Caption: Explanation of symbols as in .
Paper: NUDT2 Disruption Elevates Diadenosine Tetraphosphate (Ap4A) and Down-Regulates Immune Response and Cancer Promotion Genes. Andrew S. Marriott, et al. PLoS One. 2016;11(5):e0154674. PMC4856261, Fig 5
Pathway figure: NUDT2 Disruption Elevates Diadenosine Tetraphosphate (Ap4A) and Down-Regulates Immune Response and Cancer Promotion Genes
